Metaproteomics Reveals Functional Shifts in Microbial and Human Proteins During a Preterm Infant Gut Colonization Case
Metaproteomics Reveals Functional Shifts in Microbial and Human Proteins During a Preterm Infant Gut Colonization Case. Jacque C. Young, et al. Proteomics. ;15(20):3463-3473. PMC4607655, Figure 3

Proteins in the tight junction signaling pathway as determined by Ingenuity Pathway Analysis (IPA) software. Proteins colored in pink are those detected by proteomics.

Candidate Homo sapiens genes, from OCR of the figure and alias matching: STX4, TIAM1, CRB3, MARK2, RHOA, CGN, CASK, VASP, OCLN, PTEN, RAB13, VCL, CTNNB1
